Text mining of the figure suggests these Homo sapiens genes: IDH2, IDH1, FAS

Caption: a The subcellular localization of the three isocitrate dehydrogenase isoforms and their roles in normal cellular metabolism. IDH isocitrate dehydrogenase, 1 pyruvate dehydrogenase, 2 citrate synthase, 3 mitochondrial aconitase, 4 2-ketoglutarate dehydrogenase, 5 succinyl CoA synthetase, 6 succinate dehydrogenase, 7 fumarate hydratase, 8 malate dehydrogenase, 9 cytosolic aconitase, 10 glutaminase, 11 glutamate transaminase. b The roles of wild type and mutant isocitrate dehydrogenases 1 and 2 in cellular metabolism. CT citrate, (D)-2HG (d) 2-hydroxy glutarate, FAs fatty acids, ICT isocitrate, IDH isocitrate dehydrogenase, Mut mutant, PPP pentose phosphate pathway, Wt wild type, 2KG 2-keto glutarate, 1 mitochondrial aconitase, 2 cytosolic aconitase, 3 citrate lyase, 4 glutaminase, 5 glutamate dehydrogenase, 6 glutamate transaminase, 7 2-ketoglutarate dependent dioxygenases. The dotted red line indicates inhibition
Paper: Isocitrate dehydrogenases in physiology and cancer: biochemical and molecular insight. Hamoud Al-Khallaf. Cell Biosci. 2017;7:37. PMC5543436, F1
Pathway figure: a The subcellular localization of the three isocitrate dehydrogenase isoforms and their roles in normal cellular metabolism
